Organism: Mycobacterium sp. (strain KMS)

Sub-pathway: dUMP from dCTP
Step 1 of 1: dCTP deaminase, dUMP-forming, gene dcd (Mkms_0440), UniProt A1U9Z8, EC 3.5.4.30
  dCTP + 2 H2O = dUMP + NH4(+) + diphosphate [RHEA:19205]
  Evidence for the pathway: by sequence model

Sub-pathway: dUMP from dCTP (dUTP route)
Step 2 of 2: Deoxyuridine 5'-triphosphate nucleotidohydrolase, gene dut (Mkms_2237), UniProt A1UF27, EC 3.6.1.23
  dUTP + H2O = dUMP + diphosphate + H(+) [RHEA:10248]
  Cofactors: Mg(2+)
  Function: This enzyme is involved in nucleotide metabolism: it produces dUMP, the immediate precursor of thymidine nucleotides and it decreases the intracellular concentration of dUTP so that uracil cannot be incorporated into DNA.
  Evidence for the pathway: by sequence model

Pathway: dUMP biosynthesis (pyrimidine metabolism) in Mycobacterium sp. (strain KMS).
